Automatic matches of the figure's words to Homo sapiens gene names (unchecked): PIK3CB, PIK3R4, PIK3CA, PIK3CD, PIK3R5, PIK3R6, PIK3CG, PIK3R3

Caption: Diagram of a clinical trial with a PI3K pathway inhibitor in AI-resistant breast cancer. Patients with breast cancer that progressed on AI therapy will be subjected to a biopsy to confirm ER+, HER2-negative, PIK3CA-mutant status. Eligible patients would then be randomized to another AI plus a PI3K inhibitor, or fulvestrant plus the PI3K inhibitor. FDG-PET scans would be performed before and after 4 weeks of therapy to identify early metabolic changes. Patients will be treated until progression.
Paper: Abrogating endocrine resistance by targeting ERα and PI3K in breast cancer. Emily M. Fox, et al. Front Oncol. 2012;2:145. PMC3472546, F3
Pathway figure: Diagram of a clinical trial with a PI3K pathway inhibitor in AI-resistant breast cancer
